O-antigen biosynthetic gene cluster from Burkholderia mallei (MIBiG BGC0000785)

Organism: Burkholderia mallei (NCBI taxon 13373)
Biosynthetic class: saccharide
Locus: AY028370.1
Annotation: completeness unknown, quality questionable.

Compounds
- O-antigen

Genes, in cluster order
- apaH (AAK27390.1): putative diadenosine tetraphosphatase
- rmlB (AAK27391.1): putative dTDP-D-glucose 4, 6-dehydratase. predicted role: biosynthetic, additional; domain order NAD_binding_4
- rmlA (AAK27392.1): putative glucose-1-phosphate thymidyltransferase. predicted role: biosynthetic, additional; domains NTP_transf_3
- rmlC (AAK27393.1): putative dTDP-4-keto-6-deoxy-D-glucose. predicted role: biosynthetic, additional; domains dTDP_sugar_isom
- rmlD (AAK27394.1): putative dTDP-4-keto-L-rhamnose reductase. predicted role: biosynthetic, additional; domain order NAD_binding_4
- wzm (AAK27395.1): putative ABC-2 transporter integral membrane component
- wzt (AAK27396.1): putative ABC-2 transporter hydrophilic component. predicted role: transport
- wbiA (AAK27397.1): putative O-antigen acetylase. predicted role: biosynthetic, additional
- wbiB (AAK27398.1): putative epimerase/dehydratase. predicted role: biosynthetic, additional; domain order NAD_binding_4
- wbiC (AAK27399.1): putative glycosyl transferase. predicted role: biosynthetic, additional; domains Glycos_transf_2
- wbiD (AAK27400.1): putative O-antigen methyl transferase. predicted role: biosynthetic, additional; domains Glycos_transf_2
- wbiE (AAK27401.1): putative glycosyl transferase. predicted role: biosynthetic, additional; domains Glycos_transf_2
- wbiF (AAK27402.1): putative glycosyl transferase. predicted role: biosynthetic, additional; domains Glycos_transf_2
- wbiG (AAK27403.1): putative epimerase/dehydratase. predicted role: biosynthetic, additional; domain order NAD_binding_4
- wbiH (AAK27404.1): putative undecaprenyl phosphate N-acetylglucosaminyltransferase. predicted role: biosynthetic, additional; domains Glycos_transf_4
- wbiI (AAK27405.1): putative epimerase/dehydratase. predicted role: biosynthetic, additional; domain order NAD_binding_4
- AAK27406.1: hypothetical protein 1. predicted role: other
- AAK27407.1: hypothetical protein 2
- AAK27408.1: hypothetical protein 3
- AAK27409.1: hypothetical protein 4. predicted role: other

References: doi:10.1128/JB.187.4.1324-1333.2005